Regulated entity: CIB2
Type: protein
Organism: Homo sapiens
Identifier: O75838
Protein name: Calcium and integrin-binding family member 2

Curated causal relations that act on it:
- calcium(2+) (small molecule) up-regulates the activity of CIB2 by chemical activation.
  Evidence (PMID 35408910; Homo sapiens): Calcium- and integrin-binding protein 2 (CIB2) is a small EF-hand protein capable of binding Mg2+ and Ca2+ ions.
- magnesium(2+) (chemical) up-regulates the activity of CIB2 by chemical activation.
  Evidence (PMID 35408910; Homo sapiens): Calcium- and integrin-binding protein 2 (CIB2) is a small EF-hand protein capable of binding Mg2+ and Ca2+ ions.